ASXL1-NR3C1 complex
Homo sapiens, CORUM

Formation of the ASXL1-NR3C1 complex is ligand-dependent.

Synonyms: ASXL1-GR complex
Functions: nucleus
Drugs: Using coimmunoprecipitation experiments in HEK293 cells, it was shown that dexamethasone increases the formation of the ASXL1-NR3C1 complex (PMID: 16606617).
Cell line: HEK293 cells
Purification: two hybrid; coimmunoprecipitation
Reference: PMID 16606617

Subunits (2):
- NR3C1 (nuclear receptor subfamily 3 group C member 1): Glucocorticoid receptor
- ASXL1 (ASXL transcriptional regulator 1): Polycomb group protein ASXL1
